1,6-anhydrous-N-Acetylmuramyl-tripeptide (cpd15400) in ModelSEED biochemistry

formula C26H41N5O14, charge -2, mass 645.0; SMILES CC(=O)N[C@H]1CO[C@H](CO)[C@@H](O)[C@@H]1O[C@H](C)C(=O)N[C@@H](C)C(=O)N[C@H](CCC(=O)[O-])C(=O)N[C@@H](CCCC([NH3+])C(=O)[O-])C(=O)[O-]; InChIKey KGVLFEPQSVUIRC-FYQNUYSYSA-L

MetaCyc CPD0-2284; BiGG anhm3p

Formed in:
- H2O + 1,6-anhydrous-N-Acetylmuramyl-tetrapeptide <=> D-Alanine + 1,6-anhydrous-N-Acetylmuramyl-tripeptide (rxn08125)
Consumed in:
- N-Acetyl-D-glucosamine + 1,6-anhydrous-N-Acetylmuramyl-tripeptide => H2O + 2 H+ + N-Acetyl-D-glucosamine(anhydrous)N-Acetylmuramyl-tripeptide (rxn08074)
- H2O + 1,6-anhydrous-N-Acetylmuramyl-tripeptide <=> 2 H+ + L-alanine-D-glutamate-meso-2,6-diaminoheptanedioate + 1,6-anhydrous-N-Acetylmuramate (rxn08123)